# agpat2, 1-acylglycerol-3-phosphate O-acyltransferase 2 (lysophosphatidic acid acyltransferase, beta) (Danio rerio)

Lipid-related gene in the LIPID MAPS Proteome Database (LMP012222). Gene ID 777624. UniProt A0JMM2.

Synonyms: zgc:153984
GO function: 1-acylglycerol-3-phosphate O-acyltransferase activity (IEA)
GO process: phospholipid biosynthetic process (IEA)
GO component: membrane (IEA)
Domains: 1-acyl-sn-glycerol-3-phosphate acyltransferase; Phospholipid/glycerol acyltransferase